RAB8A: pathway-derived functional interactions
Reactome functional interaction network. Organism: Homo sapiens.

RAB8A acts on [activation, same complex, shared input] EXOC1, EXOC2, EXOC3, EXOC4, EXOC5, EXOC6, EXOC7, EXOC8.
RAB8A acts on [activation] CALM3, MYO1C, RALA.
RAB8A is acted on by [activation] LNPEP, TBC1D1, TBC1D4.
RAB8A is acted on by [catalysis, same complex, same reaction, shared input] RAB11A.
RAB8A is acted on by [catalysis, same complex] RAB3IP.
RAB8A is acted on by [catalysis] ACTR1A, AHI1, AKAP9, ALMS1, B9D1, B9D2, C2CD3, CC2D2A, CDK1, CDK5RAP2, CEP131, CEP135, CEP152, CEP162, CEP164, CEP192, CEP250, CEP290, CEP41, CEP43, CEP57, CEP63, CEP70, CEP72, CEP76, CEP78, CEP83, CEP89, CETN2, CKAP5, CLASP1, CNTRL, CPAP, CSNK1D, CSNK1E, DCTN1, DCTN2, DCTN3, DYNC1H1, DYNC1I2, DYNLL1, FBF1, HAUS1, HAUS2, HAUS3, HAUS4, HAUS5, HAUS6, HAUS7, HAUS8, HSP90AA1, IQCB1, KIF24, MAPRE1, MARK4, MKS1, NDE1, NEDD1, NEK2, NINL, NPHP1, NPHP4, ODF2, OFD1, PAFAH1B1, PCM1, PCNT, PLK1, PLK4, PPP2R1A, PRKACA, PRKAR2B, RPGRIP1L, SCLT1, SDCCAG8, SFI1, SSNA1, TCTN1, TCTN2, TCTN3, TMEM216, TMEM67, TTBK2, TUBA1A, TUBA4A, TUBB, TUBB4A, TUBB4B, TUBG1, YWHAE, YWHAG.
RAB8A is acted on by [expression control] E2F4.
RAB8A is functionally linked, without direction, to [same complex, shared input] ASAP1, CHM, CHML, PKD1, RAB11FIP3, RABGGTA, RABGGTB, RHO, TBC1D17.
RAB8A is functionally linked, without direction, to [same complex] CNGA2, CNGA4, CNGB1, GDI1, GDI2, OPTN.
RAB8A is functionally linked, without direction, to [same reaction] C2CD5, MYH9, MYO5A, RAC1, RHOQ.